Left side:
- 4',7,8-trihydroxyflavone [4',8-dihydroxyflavone-7-olate]: CHEBI:192709; formula C15H9O5, charge -1; SMILES O=c1cc(-c2ccc(O)cc2)oc2c(O)c([O-])ccc12
- S-adenosyl-L-methionine [S-adenosyl-L-methionine zwitterion]: CHEBI:59789; formula C15H23N6O5S, charge 1; SMILES C[S+](CC[C@H]([NH3+])C(=O)[O-])C[C@H]1O[C@@H](n2cnc3c(N)ncnc32)[C@H](O)[C@@H]1O
Right side:
- 4',8-dihydroxy-7-methoxyflavone: CHEBI:192764; formula C16H12O5, charge 0; SMILES COc1ccc2c(=O)cc(-c3ccc(O)cc3)oc2c1O
- S-adenosyl-L-homocysteine [S-adenosyl-L-homocysteine zwitterion]: CHEBI:57856; formula C14H20N6O5S, charge 0; SMILES Nc1ncnc2c1ncn2[C@@H]1O[C@H](CSCC[C@H]([NH3+])C(=O)[O-])[C@@H](O)[C@H]1O
Reaction SMILES (left to right): O=C1C=C(C2=CC=C(O)C=C2)OC2=C1C=CC([O-])=C2O.C[S+](CC[C@H]([NH3+])C(=O)[O-])C[C@H]1O[C@@H](N2C=NC3=C2N=CN=C3N)[C@H](O)[C@@H]1O>>COC1=C(O)C2=C(C=C1)C(=O)C=C(C1=CC=C(O)C=C1)O2.NC1=NC=NC2=C1N=CN2[C@@H]1O[C@H](CSCC[C@H]([NH3+])C(=O)[O-])[C@@H](O)[C@H]1O
Status: approved, chemically balanced.

Enzymes curated in Swiss-Prot (2 proteins, 1 organisms):
- Mentha piperita (Peppermint) (Mentha aquatica x Mentha spicata): OMT1B, Flavonoid 7-O-methyltransferase 1B (Q6VMW1; physiological direction left-to-right; experimental; PMID:14697269); OMT1A, Flavonoid 7-O-methyltransferase 1A (Q6VMW2; physiological direction left-to-right; experimental; PMID:14697269)

Literature: PMID:14697269

These participants make up RHEA:73127: 4',7,8-trihydroxyflavone + S-adenosyl-L-methionine = 4',8-dihydroxy-7-methoxyflavone + S-adenosyl-L-homocysteine
